ModelSEED model template for fungi. Each reaction is followed by the functional roles that bring it into a model.

O2 + Resacetophenone <=> Formate + 2 H+ + 4-Hydroxybenzoate (rxn00968; conditional)
  requires: 2,4'-dihydroxyacetophenone dioxygenase (EC 1.13.11.41)
NADH + O2 + H+ + Bisphenol A <=> H2O + NAD + 1,2-Bis(4-hydroxyphenyl)-2-propanol (rxn04692; gapfilling)
1,2-Bis(4-hydroxyphenyl)-2-propanol <=> H2O + 4,4'-Dihydroxy-alpha-methylstilbene (rxn04694; conditional)
O2 + 4,4'-Dihydroxy-alpha-methylstilbene <=> p-Hydroxybenzaldehyde + 4'-Hydroxyacetophenone (rxn04695; conditional)
NADPH + O2 + 4'-Hydroxyacetophenone <=> H2O + NADP + 4-Hydroxyphenylacetate (rxn04701; conditional)
H2O + 4-Hydroxyphenylacetate <=> Acetate + Quinol (rxn04702; conditional)
NADH + O2 + H+ + Bisphenol A <=> H2O + NAD + 2,2-Bis(4-hydroxyphenyl)-1-propanol (rxn04693; conditional)
O2 + 2,2-Bis(4-hydroxyphenyl)-1-propanol <=> H2O + H+ + 2,2-Bis(4-hydroxyphenyl)-propanoic acid (rxn04696; gapfilling)
NADPH + O2 + H+ + p-Ethylphenol <=> H2O + NADP + 1-(4'-Hydroxyphenyl)ethanol (rxn04699; conditional)
NAD + 1-(4'-Hydroxyphenyl)ethanol <=> NADH + H+ + 4'-Hydroxyacetophenone (rxn04700; gapfilling)
NADH + O2 + H+ + 2,2-Bis(4-hydroxyphenyl)-1-propanol <=> H2O + NAD + 2,3-Bis(4-hydroxyphenyl)-1,2-propanediol (rxn04697; gapfilling)

Name of this pathway: Bisphenol degradation